MNXR172857: oligo-alginate lyase

Reaction: (Alginate)n-1 + 4-Deoxy-alpha-L-erythro-hex-4-enopyranuronate monosaccharide = (Alginate)n
Not balanced or not checked.
Compounds:
- (Alginate)n-1 (MNXM1100196; sabiorkM:31116)
- 4-Deoxy-alpha-L-erythro-hex-4-enopyranuronate monosaccharide (MNXM1100197; sabiorkM:31117)
- (Alginate)n (MNXM744117; sabiorkM:5790), C12H16O13*2, charge 0, SMILES [*]OC1OC(C(=O)O)C(OC2OC(C(=O)O)C(O[*])C(O)C2O)C(O)C1O
EC numbers: 4.2.2.26 (oligo-alginate lyase)

The same reaction in each source database:
- SABIO-RK 15079: (Alginate)n = (Alginate)n-1 + 4-Deoxy-alpha-L-erythro-hex-4-enopyranuronate monosaccharide
